EC 3.5.1.13: aryl-acylamidase (BRENDA) (part 4 of 4)

Cloning:
- DNA and amino acid sequence determination and analysis, phylogenetic analysis, genetic library construction and cloning in Escherichia coli strains NM522 and DH5alpha, expression in Escherichia coli strain BL21(DE3); bacterium CSBL00001 [Ko 2010]
- gene azl13, DNA and amino acid sequence determination and analysis, sequence comparison, recombinant expression of His6-tagged wild-type and mutant enzymes in Escherichia coli strain BL21(DE3); Streptomyces sp. [Ma 2014]
- gene pamH, DNA and amino acid sequence determination and analysis, sequence comparison, cloning and expression of His6-tagged PamH in Escherichia coli strains DH5alpha and BL21 (DE3), respectively; Paracoccus sp. M1-1 [Shen 2012]
- gene pamh, genetic organization, DNA and amino acid sequence determination and analysis, sequence comparison, recombinant expression of His6-tagged wild-type and mutant enzymes in Escherichia coli strain BL21(DE3). The enzyme is only successfully expressed using autoinduction media under low-temperature incubation at 25°C, otherwise, the expressed proteins forms inclusion bodies; Paracoccus sp. M1-1 [Shen 2012]

Purification:
- ammonium sulfate fractionation, ion exchange chromatography (DEAE-Sephadex, DEAE-Cellulose, gel filtration); Paracoccus sp. M1-1 [Shen 2012]
- immobilized metal ion affinity chromatography (Ni2+); Nocardia farcinica [Acero 2012]
- native enzyme from brain by ammonium sulfate fractionation and procainamide affinity chromatography; Gallus gallus [Rajesh 2009a]
- native enzymes by immunoaffinity chromatography; Gallus gallus [Boopathy 2004]
- partial; Homo sapiens, Taraxacum officinale [George 1981, Hoagland 1975]
- recombinant His6-tagged PamH 5.8fold from Escherichia coli strain BL21 (DE3) by ammonium sulfate fractionation, anion exchange chromatography, and gel filtration; Paracoccus sp. M1-1 [Shen 2012]
- recombinant His6-tagged wild-type and mutant enzymes from Escherichia coli strain BL21(DE3) by nickel affinity chromatography; Streptomyces sp. [Ma 2014]
- recombinant His6-tagged wild-type enzyme 5.82fold from Escherichia coli strain BL21 (DE3) by ammonium sulfate fractionation, dialysis, anion exchange chromatography, gel filtration, and ultrafiltration; Paracoccus sp. M1-1 [Shen 2012]
- serotonin-sensitive enzyme; Platyrrhini [Oommen 1979]

Application:
- diagnostics (relative ratios of aryl acylamidase activity to butyrylcholinesterase activity on butyrylchlolinesterase protein could serve as a diagnostic marker in comparison to aspartate aminotransferases and gamma-glutamyltransferase activities, in patients with liver disorders); Homo sapiens [Boopathy 2007]
- pharmacology (the high enzyme activity associated with cobra venom AChE may serve as one of the prominent activity to test the pharmacological effect of AD drugs, as other sources have lower activity); Daboia russelii, Naja oxiana, Echis carinatus, Bungarus [Rajesh 2009b]

Names used:
- the enzyme belongs to the amidase signature, AS, enzyme family; bacterium CSBL00001 [Ko 2010]
- AAA; Pseudomonas fluorescens, Homo sapiens, Gallus gallus, Daboia russelii, Naja oxiana, Echis carinatus, Bungarus, bacterium CSBL00001 [Stein 2002, Montenegro 2008a, Montenegro 2008b, Boopathy 2007, Rajesh 2009a, Rajesh 2009b, Ko 2010, Chinnadurai 2015]
- aryl acylamidase; Homo sapiens, Danio rerio, Gallus gallus, Pseudomonas fluorescens, Nocardia farcinica, Paracoccus sp. M1-1, Streptomyces sp. [Manoharan 2006, Allebrandt 2005, Boopathy 2004, Peterson 2007, Montenegro 2008a, Montenegro 2008b, Boopathy 2007, Masson 2007, Heumann 2009, Shen 2012, Ma 2014]
- aryl acylamidase (aryl acylamidase activity of fatty acid-free human serum albumin); Homo sapiens [Li 2008]
- aryl acylamidase (aryl acylaminidase activity of acetylcholinesterase); Bos taurus [Montenegro 2009]
- aryl acylamidase (broad substrate spectrum); Paracoccus sp. M1-1 [Shen 2012]
- aryl acylaminidase (aryl acylaminidase activity of butyrylcholinesterase); Homo sapiens [Masson 2008]
- Azl13; Streptomyces sp. [Ma 2014]
- M-1 amidase; Paracoccus sp. M1-1 [Shen 2012]
- PamH; Paracoccus sp. M1-1 [Shen 2012]
- polyamidase; Nocardia farcinica [Heumann 2009, Acero 2012]

Specific activity (µmol/min/mg):
- 0.00002 source tissue: cancerous gut; Homo sapiens [Montenegro 2008b]
- 0.00007 source tissue: blood serum; Homo sapiens [Montenegro 2008b]
- 0.00018 source tissue: healthy gut; Homo sapiens [Montenegro 2008b]
- 0.00018 source tissue: kidney; Homo sapiens [Montenegro 2008b]

References:
[George 1981] George, S.T.; Balasubramanian, A.S. The aryl acylamidases and their relationship to cholinesterases in human serum, erythrocyte and liver (1981), Eur. J. Biochem., 121, 177-186.
[Oommen 1979] Oommen, A.; Balasubramanian, A.S. The association of the serotonin-sensitive aryl acylamidase with acetylcholinesterase in the monkey brain (1979), Eur. J. Biochem., 94, 135-143.
[Hoagland 1975] Hoagland, R.E. Hydrolysis of 3',4'-dichloropropionanilide by an aryl acylamidase from Taraxacum officinale (1975), Phytochemistry, 14, 383-386.
[Stein 2002] Stein, R.L. Enzymatic hydrolysis of p-nitroacetanilide: mechanistic studies of the aryl acylamidase from Pseudomonas fluorescens (2002), Biochemistry, 41, 991-1000.
[Manoharan 2006] Manoharan, I.; Boopathy, R. Diisopropylfluorophosphate-sensitive aryl acylamidase activity of fatty acid free human serum albumin (2006), Arch. Biochem. Biophys., 452, 186-188.
[Allebrandt 2005] Allebrandt, K.V.; Rajesh, V.; Layer, P.G. Expression of acetylcholinesterase (AChE) and aryl acylamidase (AAA) during early zebrafish embryogenesis (2005), Chem. Biol. Interact., 157-158, 353-355.
[Boopathy 2004] Boopathy, R.; Layer, P.G. Aryl acylamidase activity on acetylcholinesterase is high during early chicken brain development (2004), Protein J., 23, 325-333.
[Peterson 2007] Peterson, M.E.; Daniel, R.M.; Danson, M.J.; Eisenthal, R. The dependence of enzyme activity on temperature: determination and validation of parameters. [Erratum to document cited in CA146:333035] (2007), Biochem. J., 403, 615.
[Montenegro 2008a] Montenegro, M.F.; Moral-Naranjo, M.T.; de la Cadena, M.P.; Campoy, F.J.; Munoz-Delgado, E.; Vidal, C.J. Human butyrylcholinesterase components differ in aryl acylamidase activity (2008), Biol. Chem., 389, 425-432.
[Montenegro 2008b] Montenegro, M.F.; Moral-Naranjo, M.T.; Paez de la Cadena, M.; Campoy, F.J.; Munoz-Delgado, E.; Vidal, C.J. The level of aryl acylamidase activity displayed by human butyrylcholinesterase depends on its molecular distribution (2008), Chem. Biol. Interact., 175, 336-339.
[Boopathy 2007] Boopathy, R.; Rajesh, R.V.; Darvesh, S.; Layer, P.G. Human serum cholinesterase from liver pathological samples exhibit highly elevated aryl acylamidase activity (2007), Clin. Chim. Acta, 380, 151-156.
[Masson 2007] Masson, P.; Froment, M.T.; Darvesh, S.; Schopfer, L.M.; Lockridge, O. Aryl acylamidase activity of human serum albumin with o-nitrotrifluoroacetanilide as the substrate (2007), J. Enzyme Inhib. Med. Chem., 22, 463-469.
[Heumann 2009] Heumann, S.; Eberl, A.; Fischer-Colbrie, G.; Pobeheim, H.; Kaufmann, F.; Ribitsch, D.; Cavaco-Paulo, A.; Guebitz, G.M. A novel aryl acylamidase from Nocardia farcinica hydrolyses polyamide (2009), Biotechnol. Bioeng., 102, 1003-1011.
[Li 2008] Li, B.; Nachon, F.; Froment, M.T.; Verdier, L.; Debouzy, J.C.; Brasme, B.; Gillon, E.; Schopfer, L.M.; Lockridge, O.; Masson, P. Binding and hydrolysis of soman by human serum albumin (2008), Chem. Res. Toxicol., 21, 421-431.
[Masson 2008] Masson, P.; Froment, M.T.; Gillon, E.; Nachon, F.; Lockridge, O.; Schopfer, L.M. Kinetic analysis of effector modulation of butyrylcholinesterase-catalysed hydrolysis of acetanilides and homologous esters (2008), FEBS J., 275, 2617-2631.
[Montenegro 2009] Montenegro, M.F.; Moral-Naranjo, M.T.; Munoz-Delgado, E.; Campoy, F.J.; Vidal, C.J. Hydrolysis of acetylthiocoline, o-nitroacetanilide and o-nitrotrifluoroacetanilide by fetal bovine serum acetylcholinesterase (2009), FEBS J., 276, 2074-2083.
[Rajesh 2009a] Rajesh, R.V.; Chitra, L.; Layer, P.G.; Boopathy, R. The aryl acylamidase activity is much more sensitive to Alzheimer drugs than the esterase activity of acetylcholinesterase in chicken embryonic brain (2009), Biochimie, 91, 1087-1094.
[Rajesh 2009b] Rajesh, R.V.; Layer, P.G.; Boopathy, R. High aryl acylamidase activity associated with cobra venom acetylcholinesterase: biological significance (2009), Biochimie, 91, 1450-1456.
[Ko 2010] Ko, H.J.; Lee, E.W.; Bang, W.G.; Lee, C.K.; Kim, K.H.; Choi, I.G. Molecular characterization of a novel bacterial aryl acylamidase belonging to the amidase signature enzyme family (2010), Mol. Cells, 29, 485-492.
[Shen 2012] Shen, W.; Chen, H.; Jia, K.; Ni, J.; Yan, X.; Li, S. Cloning and characterization of a novel amidase from Paracoccus sp. M-1, showing aryl acylamidase and acyl transferase activities (2012), Appl. Microbiol. Biotechnol., 94, 1007-1018.
[Acero 2012] Acero, E.; Ribitsch, D.; Rodriguez, R.; Dellacher, A.; Zitzenbacher, S.; Marold, A.; Greimel, K.; Schroeder, M.; Kandelbauer, A.; Heumann, S.; Nyanhongo, G.; Schwab, H.; Guebitz, G. Two-step enzymatic functionalisation of polyamide with phenolics (2012), J. Mol. Catal. B, 79, 54-60.
[Ma 2014] Ma, Y.; Xu, W.; Zhang, J.; Zhang, S.; Hong, K.; Deng, Z.; Sun, Y. Nitrilase superfamily aryl acylamidase from the halotolerant mangrove Streptomyces sp. 211726 (2014), Appl. Microbiol. Biotechnol., 98, 8583-8590.
[Chinnadurai 2015] Chinnadurai, R.K.; Saravanaraman, P.; Boopathy, R. Understanding the molecular mechanism of aryl acylamidase activity of acetylcholinesterase - An in silico study (2015), Arch. Biochem. Biophys., 580, 1-13 .